TIF1 family
Class: enzyme

Members:
tripartite motif containing 24: TRIM24 (tripartite motif containing 24)
tripartite motif containing 28: TRIM28 (tripartite motif containing 28)
tripartite motif containing 33: TRIM33 (tripartite motif containing 33)